Curated chemical-gene interactions, Comparative Toxicogenomics Database
Organism: organism not stated

The compound analog binds to protein:
- DRD2 (PMID 8101879)

The compound binds to protein:
- DRD2 (PMID 8101879)

Compound: Chlorprothixene (MeSH D002749)
